Main linalool metabolic pathway in mammals (scheme modified from Aprotosoaie et al., )
Structure-odor relationships of linalool, linalyl acetate and their corresponding oxygenated derivatives. Shaimaa A. Elsharif, et al. Front Chem. 2015;3:57. PMC4594031, S1
